RHEA:75363: thymidine(in) = thymidine(out)

Participants:
- thymidine (inside): CHEBI:17748; formula C10H14N2O5, charge 0; SMILES Cc1cn([C@H]2C[C@H](O)[C@@H](CO)O2)c(=O)[nH]c1=O
- thymidine (outside): CHEBI:17748; formula C10H14N2O5, charge 0; SMILES Cc1cn([C@H]2C[C@H](O)[C@@H](CO)O2)c(=O)[nH]c1=O
Reaction SMILES (left to right): CC1=CN([C@H]2C[C@H](O)[C@@H](CO)O2)C(=O)NC1=O>>CC1=CN([C@H]2C[C@H](O)[C@@H](CO)O2)C(=O)NC1=O
Status: approved, transport across a membrane, chemically balanced.
Cross-references: Reactome R-HSA-109527.3; Reactome R-HSA-109529.3; Reactome R-HSA-109534.4; Reactome R-HSA-109536.4; Reactome R-HSA-727749.3; Reactome R-HSA-727767.3

Enzymes curated in Swiss-Prot (13 proteins, 7 organisms):
- Homo sapiens (Human): SLC29A2, Equilibrative nucleoside transporter 2 (Q14542; physiological direction left-to-right and right-to-left; experimental; PMID:12527552); SLC29A1, Equilibrative nucleoside transporter 1 (Q99808; experimental; PMID:10722669, PMID:12527552); SLC29A3, Equilibrative nucleoside transporter 3 (Q9BZD2; experimental; PMID:19164483, PMID:28729424)
- Plasmodium falciparum (isolate 3D7): NT1, Nucleoside transporter 1 (Q8IDM6; experimental; PMID:10744765)
- Bos taurus (Bovine): SLC29A3, Equilibrative nucleoside transporter 3 (A1A4N1; by similarity)
- Mus musculus (Mouse): Slc29a2, Equilibrative nucleoside transporter 2 (Q61672; physiological direction left-to-right and right-to-left; by similarity); Slc29a3, Equilibrative nucleoside transporter 3 (Q99P65; by similarity); Slc29a1, Equilibrative nucleoside transporter 1 (Q9JIM1; by similarity)
- Plasmodium berghei (strain Anka): NT1, Nucleoside transporter 1 (A0A509AYF4; physiological direction right-to-left; by similarity)
- Plasmodium vivax (strain Salvador I): NT1, Nucleoside transporter 1 (A5K8B0; physiological direction right-to-left; by similarity)
- Rattus norvegicus (Rat): Slc29a1, Equilibrative nucleoside transporter 1 (O54698; by similarity); Slc29a2, Equilibrative nucleoside transporter 2 (O54699; physiological direction left-to-right and right-to-left; by similarity); Slc29a3, Equilibrative nucleoside transporter 3 (Q80WK7; by similarity)

Literature: PMID:19164483, PMID:10722669, PMID:10861212
